Reaction: 2-Hydroxy-3-methyl-beta-keto-L-tyrosyl-[pcp] <-> 3-Amino-4,7-dihydroxy-8-methylcoumarin (SABIO-RK)